# Glycosaminoglycan biosynthesis, linkage tetrasaccharide
KEGG module M00057
Class: Pathway modules > Glycan metabolism > Glycosaminoglycan metabolism

Reaction steps:
Step 1: [Protein]-L-serine => (Xyl)1 (Ser)1. UDP-D-xylose + [Protein]-L-serine <=> UDP + G00154 (R05925, EC 2.4.2.26, 2.4.2.63); catalysed by protein xylosyltransferase (XYLT, K00771). Genes: human XYLT1, XYLT2.
Step 2: (Xyl)1 (Ser)1 => (Gal)1 (Xyl)1 (Ser)1. UDP-D-galactose + G00154 <=> UDP + G00155 (R05926, EC 2.4.1.133); catalysed by xylosylprotein 4-beta-galactosyltransferase (B4GALT7, K00733). Genes: human B4GALT7.
Step 3: (Gal)1 (Xyl)1 (Ser)1 => (Gal)2 (Xyl)1 (Ser)1. UDP-D-galactose + G00155 <=> UDP + G00156 (R05927, EC 2.4.1.134); catalysed by galactosylxylosylprotein 3-beta-galactosyltransferase (B3GALT6, K00734). Genes: human B3GALT6.
Step 4: (Gal)2 (Xyl)1 (Ser)1 => (Gal)2 (GlcA)1 (Xyl)1 (Ser)1. UDP-D-glucuronate + G00156 <=> UDP + G00157 (R05928, EC 2.4.1.135); catalysed by galactosylgalactosylxylosylprotein 3-beta-glucuronosyltransferase 3 (B3GAT3, K10158). Genes: human B3GAT3.

Required orthologs, block by block:
Step 1: protein xylosyltransferase (XYLT, K00771)
Step 2: xylosylprotein 4-beta-galactosyltransferase (B4GALT7, K00733)
Step 3: galactosylxylosylprotein 3-beta-galactosyltransferase (B3GALT6, K00734)
Step 4: galactosylgalactosylxylosylprotein 3-beta-glucuronosyltransferase 3 (B3GAT3, K10158)

Logical definition:
K00771 K00733 K00734 K10158

Pathways:
Glycosaminoglycan biosynthesis - chondroitin sulfate / dermatan sulfate (map00532)
Glycosaminoglycan biosynthesis - heparan sulfate / heparin (map00534)
Metabolic pathways (map01100)
